Pathway: IMP biosynthesis via salvage pathway
Organism: Schistosoma mansoni (Blood fluke)

Class: Purine metabolism

Sub-pathway: IMP from hypoxanthine
Step 1 of 1: Hypoxanthine-guanine phosphoribosyltransferase, gene HGPRT, UniProt P09383, EC 2.4.2.8
  IMP + diphosphate = hypoxanthine + 5-phospho-alpha-D-ribose 1-diphosphate [RHEA:17973]
  GMP + diphosphate = guanine + 5-phospho-alpha-D-ribose 1-diphosphate [RHEA:25424]
  Cofactors: Mg(2+)
  Location: Cytoplasm
  Function: Converts guanine to guanosine monophosphate, and hypoxanthine to inosine monophosphate. Transfers the 5-phosphoribosyl group from 5-phosphoribosylpyrophosphate onto the purine. Plays a central role in the generation of purine nucleotides through the purine salvage pathway (By similarity).
